dTDP-(3R)-amino-3,6-dideoxy-D-glucose
KEGG compound C17087
Also called: dTDP-3-amino-3,6-dideoxy-D-allose

Properties:
* Formula: C16H27N3O14P2
* Exact mass: 547.0968
* Mol weight: 547.3448

Cross-references:
* PubChem: 96023562
* ChEBI: 80917
* NIKKAJI: J2.805.631A
